SWI5-SFR1 recombination accessory factor complex
Type: complex
Organism: Homo sapiens
Identifier: SIGNOR-C704
Members: SWI5, SFR1

Targets:
- SWI5-SFR1 recombination accessory factor complex (complex) up-regulates the activity of RAD51 by binding. PMID 21252223